FZD8
Organism: Homo sapiens
Protein name: Frizzled-8

Ligands in cell-cell communication lists:
- WNT1 (Proto-oncogene Wnt-1): listed by Baccin 2019 (via LIANA), CellCall (via LIANA), CellPhoneDB (via LIANA), CellTalkDB, ConnectomeDB2025, EMBRACE (via LIANA), HPMR (via LIANA), LRdb, NicheNet v1, NicheNet v2, OmniPath ligrecextra, Qiao 2014, Ramilowski 2015, connectomeDB2020, iTALK; secreted ligand; literature supported; stimulation; PMID 15454084, 28733458, 11448771
- WNT5A (Protein Wnt-5a): listed by Baccin 2019 (via LIANA), CellCall (via LIANA), CellChatDB (via LIANA), CellChatDB v2, CellTalkDB, ConnectomeDB2025, EMBRACE (via LIANA), LIANA consensus, LRdb, NicheNet v1, NicheNet v2, OmniPath ligrecextra, Ramilowski 2015, connectomeDB2020, iTALK; ncWNT signalling; secreted signaling; KEGG: hsa04310; secreted ligand; inferred from the human pair; literature supported; predicted; stimulation; PMID 21518267, 20093360, 25605717
- WNT3A (Protein Wnt-3a): listed by Baccin 2019 (via LIANA), CellCall (via LIANA), CellPhoneDB (via LIANA), CellTalkDB, ConnectomeDB2025, EMBRACE (via LIANA), LRdb, NicheNet v1, NicheNet v2, OmniPath ligrecextra, Pavlicev 2017, Ramilowski 2015, connectomeDB2020, iTALK; secreted ligand; literature supported; predicted; stimulation; PMID 22303445, 20093360, 25605717, 30304675, 22653731
- IGFBP4 (Insulin-like growth factor-binding protein 4): listed by Baccin 2019 (via LIANA), CellTalkDB, Cellinker (via LIANA), ConnectomeDB2025, EMBRACE (via LIANA), LIANA consensus, LRdb, NicheNet v2, OmniPath ligrecextra, Ramilowski 2015, connectomeDB2020, iTALK; secreted ligand; inferred from the human pair; literature supported; growth factor; PMID 18528331
- RSPO3 (R-spondin-3): listed by Baccin 2019 (via LIANA), CellTalkDB, Cellinker (via LIANA), ConnectomeDB2025, EMBRACE (via LIANA), LIANA consensus, LRdb, NicheNet v2, OmniPath ligrecextra, Ramilowski 2015, connectomeDB2020, iTALK; secreted ligand; inferred from the human pair; literature supported; PMID 26198319, 32196115, 16543246, 17976036
- WNT2 (Protein Wnt-2): listed by Baccin 2019 (via LIANA), CellCall (via LIANA), CellTalkDB, ConnectomeDB2025, LRdb, NicheNet v1, NicheNet v2, OmniPath ligrecextra, Pavlicev 2017, Ramilowski 2015, connectomeDB2020, iTALK; secreted ligand; inferred from the human pair; literature supported; predicted; stimulation; PMID 23815780
- WNT3 (Proto-oncogene Wnt-3): listed by Baccin 2019 (via LIANA), CellCall (via LIANA), CellTalkDB, ConnectomeDB2025, EMBRACE (via LIANA), LRdb, NicheNet v1, NicheNet v2, OmniPath ligrecextra, Ramilowski 2015, connectomeDB2020, iTALK; secreted ligand; inferred from the human pair; literature supported; stimulation; PMID 18528331, 15454084
- RSPO1 (R-spondin-1): listed by CellTalkDB, ConnectomeDB2025, EMBRACE (via LIANA), LIANA consensus, LRdb, NicheNet v2, OmniPath ligrecextra, Ramilowski 2015, iTALK; inferred from the human pair; putative; PMID 32196115, 16543246, 17976036
- WNT11 (Protein Wnt-11): listed by CellCall (via LIANA), CellChatDB (via LIANA), CellChatDB v2, ConnectomeDB2025, LIANA consensus, NicheNet v2, OmniPath ligrecextra, connectomeDB2020; ncWNT signalling; secreted signaling; KEGG: hsa04310; secreted ligand; stimulation; PMID 29717114
- WNT5B (Protein Wnt-5b): listed by CellCall (via LIANA), CellChatDB (via LIANA), CellChatDB v2, ConnectomeDB2025, NicheNet v2, OmniPath ligrecextra, connectomeDB2020; ncWNT signalling; secreted signaling; KEGG: hsa04310; secreted ligand; inferred from the human pair; stimulation; PMID 26849959, 20093360, 25605717
- WNT4 (Protein Wnt-4): listed by CellCall (via LIANA), CellPhoneDB (via LIANA), CellTalkDB, ConnectomeDB2025, NicheNet v2; inferred from the human pair; PMID 32103204, 25605717
- WNT8A (Protein Wnt-8a): listed by CellCall (via LIANA), ConnectomeDB2025, NicheNet v1, NicheNet v2, connectomeDB2020; secreted ligand; predicted; PMID 28733458
- WNT9B (Protein Wnt-9b): listed by CellCall (via LIANA), ConnectomeDB2025, NicheNet v2, Pavlicev 2017, connectomeDB2020; secreted ligand; PMID 28733458, 20093360
- WNT10A (Protein Wnt-10a): listed by CellCall (via LIANA), ConnectomeDB2025, NicheNet v2, connectomeDB2020; secreted ligand; PMID 28733458
- WNT7B (Protein Wnt-7b): listed by CellCall (via LIANA), ConnectomeDB2025, NicheNet v2, connectomeDB2020; secreted ligand; PMID 28733458
- WNT2B (Protein Wnt-2b): listed by ConnectomeDB2025, NicheNet v2; PMID 39229119
- WNT9A (Protein Wnt-9a): listed by ConnectomeDB2025, NicheNet v2; PMID 28733458
- D-Mannose: listed by MetaLinksDB; metabolite binding; score 742
- L-Fucose: listed by MetaLinksDB; metabolite binding; score 742
- Palmitoleic acid: listed by MetaLinksDB; metabolite binding; score 742
- ROR1 (Inactive tyrosine-protein kinase transmembrane receptor ROR1): listed by OmniPath ligrecextra; stimulation
- ROR2 (Tyrosine-protein kinase transmembrane receptor ROR2): listed by OmniPath ligrecextra; stimulation
- RYK (Inactive tyrosine-protein kinase RYK): listed by OmniPath ligrecextra; stimulation; PMID 15454084, 17035295
- Sodium: listed by MetaLinksDB; metabolite binding; score 557
- Sulfate: listed by MetaLinksDB; metabolite binding; score 499
- WNT10B (Protein Wnt-10b): listed by NicheNet v2
- WNT16 (Protein Wnt-16): listed by NicheNet v2
- WNT6 (Protein Wnt-6): listed by NicheNet v2
- WNT7A (Protein Wnt-7a): listed by ConnectomeDB2025; PMID 28733458, 30304675
- WNT8B (Protein Wnt-8b): listed by NicheNet v2
- ZNRF3 (E3 ubiquitin-protein ligase ZNRF3): listed by NicheNet v2